RDH12
Organism: Homo sapiens
Identifier: Q96NR8
Protein name: Retinol dehydrogenase 12

Regulation collected from pathway and interaction resources:
1. HIF1A (Hypoxia-inducible factor 1-alpha) regulates transcription of RDH12 [HTRIdb; PMID 19828020]

Intercellular roles and location: intracellular, transmembrane